One subsystem of iECO26_1355, a genome-scale metabolic model of Escherichia coli O26:H11 str. 11368: 4 reactions and 2 genes.

- 0.000223 10-Formyltetrahydrofolate [cytosol] + 0.000223 2-Demethylmenaquinol 8 [cytosol] + 2.5e-05 [2Fe-2S] iron-sulfur cluster [cytosol] + 0.000248 [4Fe-4S] iron-sulfur cluster [cytosol] + 0.000223 5-Methyltetrahydrofolate [cytosol] + 0.000279 Acetyl-CoA [cytosol] + 0.000223 Adenosylcobalamin [cytosol] + 0.499149 L-Alanine [cytosol] + 0.000223 S-Adenosyl-L-methionine [cytosol] + 0.28742 L-Arginine [cytosol] + 0.234232 L-Asparagine [cytosol] + 0.234232 L-Aspartate [cytosol] + 54.12 ATP [cytosol] + 0.000116 Bis-molybdopterin guanine dinucleotide [cytosol] + 2e-06 Biotin [cytosol] + 0.004952 Calcium [cytosol] + 0.000223 Chorismate [cytosol] + 0.004952 Chloride [cytosol] + 0.002944 Cardiolipin (tetrahexadecanoyl, n-C16:0) [periplasm] + 0.00229 Cardiolipin (tetrahexadec-9-enoyl, n-C16:1) [periplasm] + 0.00118 Cardiolipin (tetraoctadec-11-enoyl, n-C18:1) [periplasm] + 0.000168 CoA [cytosol] + 2.4e-05 Co2+ [cytosol] + 0.008151 Core oligosaccharide lipid A [extracellular space] + 0.129799 CTP [cytosol] + 0.000674 Copper [cytosol] + 0.088988 L-Cysteine [cytosol] + 0.024805 DATP [cytosol] + 0.025612 DCTP [cytosol] + 0.025612 DGTP [cytosol] + 0.024805 DTTP [cytosol] + 0.000223 Enterochelin [cytosol] + 0.000223 FAD [cytosol] + 0.006388 Fe2+ [cytosol] + 0.007428 Iron (Fe3+) [cytosol] + 0.255712 L-Glutamine [cytosol] + 0.255712 L-Glutamate [cytosol] + 0.595297 Glycine [cytosol] + 0.154187 Glycogen [cytosol] + 0.000223 Reduced glutathione [cytosol] + 0.209121 GTP [cytosol] + 48.7529 H2O [cytosol] + 0.000223 Heme O [cytosol] + 0.092056 L-Histidine [cytosol] + 0.282306 L-Isoleucine [cytosol] + 0.18569 Potassium [cytosol] + 0.437778 L-Leucine [cytosol] + 3e-06 Lipoate (protein bound) [cytosol] + 0.333448 L-Lysine [cytosol] + 3.1e-05 Malonyl CoA [cytosol] + 0.149336 L-Methionine [cytosol] + 0.008253 Magnesium [cytosol] + 0.000223 5,10-Methylenetetrahydrofolate [cytosol] + 0.000658 Manganese [cytosol] + 7e-06 Molybdate [cytosol] + 7e-06 Molybdopterin cytosine dinucleotide [cytosol] + 7e-06 Molybdopterin guanine dinucleotide [cytosol] + 0.000223 Menaquinol 8 [cytosol] + 0.001345 Two linked disacharide tripeptide murein units (uncrosslinked, middle of chain) [periplasm] + 0.000605 Two disacharide linked murein units, tripeptide crosslinked tetrapeptide (A2pm->D-ala) (middle of chain) [periplasm] + 0.005381 Two linked disacharide tetrapeptide murein units (uncrosslinked, middle of chain) [periplasm] + 0.005448 Two disacharide linked murein units, tetrapeptide corsslinked tetrapeptide (A2pm->D-ala) (middle of chain) [periplasm] + 0.000673 Three disacharide linked murein units (tetrapeptide crosslinked tetrapeptide (A2pm->D-ala) & tetrapeptide corsslinked tetrapeptide (A2pm->D-ala)) (middle of chain) [periplasm] + 0.001787 NAD+ [cytosol] + 4.5e-05 NADH [cytosol] + 0.000112 NADP+ [cytosol] + 0.000335 NADPH [cytosol] + 0.012379 Ammonium [cytosol] + 0.000307 Nickel [cytosol] + 0.012366 Phosphatidylethanolamine (dihexadecanoyl, n-C16:0) [cytosol] + 0.031798 Phosphatidylethanolamine (dihexadecanoyl, n-C16:0) [periplasm] + 0.009618 Phosphatidylethanolamine (dihexadec-9enoyl, n-C16:1) [cytosol] + 0.024732 Phosphatidylethanolamine (dihexadec-9enoyl, n-C16:1) [periplasm] + 0.004957 Phosphatidylethanolamine (dioctadec-11-enoyl, n-C18:1) [cytosol] + 0.012747 Phosphatidylethanolamine (dioctadec-11-enoyl, n-C18:1) [periplasm] + 0.005707 Phosphatidylglycerol (dihexadecanoyl, n-C16:0) [cytosol] + 0.004892 Phosphatidylglycerol (dihexadecanoyl, n-C16:0) [periplasm] + 0.004439 Phosphatidylglycerol (dihexadec-9-enoyl, n-C16:1) [cytosol] + 0.003805 Phosphatidylglycerol (dihexadec-9-enoyl, n-C16:1) [periplasm] + 0.002288 Phosphatidylglycerol (dioctadec-11-enoyl, n-C18:1) [cytosol] + 0.001961 Phosphatidylglycerol (dioctadec-11-enoyl, n-C18:1) [periplasm] + 0.180021 L-Phenylalanine [cytosol] + 0.000223 Protoheme [cytosol] + 0.214798 L-Proline [cytosol] + 0.03327 Putrescine [cytosol] + 0.000223 Pyridoxal 5'-phosphate [cytosol] + 0.000223 Ubiquinol-8 [cytosol] + 0.000223 Riboflavin [cytosol] + 0.209684 L-Serine [cytosol] + 0.000223 Siroheme [cytosol] + 0.004126 Sulfate [cytosol] + 0.006744 Spermidine [cytosol] + 9.8e-05 Succinyl-CoA [cytosol] + 0.000223 5,6,7,8-Tetrahydrofolate [cytosol] + 0.000223 Thiamine diphosphate [cytosol] + 0.246506 L-Threonine [cytosol] + 0.055234 L-Tryptophan [cytosol] + 0.133993 L-Tyrosine [cytosol] + 5.5e-05 Undecaprenyl diphosphate [cytosol] + 0.140101 UTP [cytosol] + 0.411184 L-Valine [cytosol] + 0.000324 Zinc [cytosol] → 53.95 ADP [cytosol] + 53.95 H+ [cytosol] + 53.9459 Phosphate [cytosol] + 0.749831 Diphosphate [cytosol]. E. coli biomass objective function (iJO1366) - WT - with 53.95 GAM estimate, no gene assigned.
- 0.000223 10-Formyltetrahydrofolate [cytosol] + 2.6e-05 [2Fe-2S] iron-sulfur cluster [cytosol] + 0.000223 2-Octaprenyl-6-hydroxyphenol [cytosol] + 0.00026 [4Fe-4S] iron-sulfur cluster [cytosol] + 0.513689 L-Alanine [cytosol] + 0.000223 S-Adenosyl-L-methionine [cytosol] + 0.295792 L-Arginine [cytosol] + 0.241055 L-Asparagine [cytosol] + 0.241055 L-Aspartate [cytosol] + 54.1248 ATP [cytosol] + 0.000122 Bis-molybdopterin guanine dinucleotide [cytosol] + 2e-06 Biotin [cytosol] + 0.005205 Calcium [cytosol] + 0.005205 Chloride [cytosol] + 0.000576 CoA [cytosol] + 2.5e-05 Co2+ [cytosol] + 0.133508 CTP [cytosol] + 0.000709 Copper [cytosol] + 0.09158 L-Cysteine [cytosol] + 0.026166 DATP [cytosol] + 0.027017 DCTP [cytosol] + 0.027017 DGTP [cytosol] + 0.026166 DTTP [cytosol] + 0.000223 FAD [cytosol] + 0.006715 Fe2+ [cytosol] + 0.007808 Iron (Fe3+) [cytosol] + 0.26316 L-Glutamine [cytosol] + 0.26316 L-Glutamate [cytosol] + 0.612638 Glycine [cytosol] + 0.215096 GTP [cytosol] + 48.6015 H2O [cytosol] + 0.094738 L-Histidine [cytosol] + 0.290529 L-Isoleucine [cytosol] + 0.195193 Potassium [cytosol] + 0.019456 KDO(2)-lipid IV(A) [extracellular space] + 0.450531 L-Leucine [cytosol] + 0.343161 L-Lysine [cytosol] + 0.153686 L-Methionine [cytosol] + 0.008675 Magnesium [cytosol] + 0.000223 5,10-Methylenetetrahydrofolate [cytosol] + 0.000691 Manganese [cytosol] + 7e-06 Molybdate [cytosol] + 0.013894 Two disacharide linked murein units, pentapeptide crosslinked tetrapeptide (A2pm->D-ala) (middle of chain) [periplasm] + 0.001831 NAD+ [cytosol] + 0.000447 NADP+ [cytosol] + 0.013013 Ammonium [cytosol] + 0.000323 Nickel [cytosol] + 0.017868 Phosphatidylethanolamine (dihexadecanoyl, n-C16:0) [cytosol] + 0.045946 Phosphatidylethanolamine (dihexadecanoyl, n-C16:0) [periplasm] + 0.054154 Phosphatidylethanolamine (dihexadec-9enoyl, n-C16:1) [cytosol] + 0.02106 Phosphatidylethanolamine (dihexadec-9enoyl, n-C16:1) [periplasm] + 0.185265 L-Phenylalanine [cytosol] + 0.000223 Protoheme [cytosol] + 0.221055 L-Proline [cytosol] + 0.000223 Pyridoxal 5'-phosphate [cytosol] + 0.000223 Riboflavin [cytosol] + 0.215792 L-Serine [cytosol] + 0.000223 Siroheme [cytosol] + 0.004338 Sulfate [cytosol] + 0.000223 5,6,7,8-Tetrahydrofolate [cytosol] + 0.000223 Thiamine diphosphate [cytosol] + 0.253687 L-Threonine [cytosol] + 0.056843 L-Tryptophan [cytosol] + 0.137896 L-Tyrosine [cytosol] + 5.5e-05 Undecaprenyl diphosphate [cytosol] + 0.144104 UTP [cytosol] + 0.423162 L-Valine [cytosol] + 0.000341 Zinc [cytosol] → 53.95 ADP [cytosol] + 53.95 H+ [cytosol] + 53.9457 Phosphate [cytosol] + 0.773903 Diphosphate [cytosol]. E. coli biomass objective function (iJO1366) - core - with 53.95 GAM estimate, no gene assigned.
- ATP + H2O → ADP + H+ + Phosphate in the cytosol. ATP maintenance requirement (EC 3.6.1.5, 3.6.3.34, 3.6.3.20, 3.6.3.53, 3.6.3.8, 3.6.3.32, 3.6.4.12, 3.6.3.48, 3.6.3.40, 3.6.3.9, 3.6.3.23, 3.6.3.22, 3.6.3.54, 3.6.3.1, 3.6.1.8, 3.6.3.29, 3.6.3.17, 3.6.3.50, 3.6.3.39, 3.6.3.19, 3.6.3.4, 3.6.3.35, 3.6.3.16, 3.6.4.4, 3.6.3.37, 3.6.4.8, 3.6.3.31, 3.6.3.6, 3.6.4.5, 3.6.3.52, 3.6.3.2, 3.6.3.14, 3.6.3.51, 3.6.3.25, 3.6.3.38, 3.6.3.33, 3.6.3.43, 3.6.4.10, 3.6.4.13, 3.6.3.3, 3.6.3.10, 3.6.3.24, 3.6.3.44, 3.6.3.15, 3.6.3.5, 3.6.1.3, 3.6.1.15, 3.6.4.2, 3.6.4.3, 3.6.3.42, 3.6.3.11, 3.6.3.28, 3.6.3.30, 3.6.4.1, 3.6.4.11, 3.6.3.47, 3.6.4.6, 3.6.3.36, 3.6.3.21, 3.6.3.12, 3.6.3.18, 3.6.3.26, 3.6.3.27, 3.6.3.7, 3.6.4.9, 3.6.4.7, 3.6.3.46, 3.6.3.41, 3.6.3.49), no gene assigned.
- ATP + H2O → ADP + H+ + Phosphate in the cytosol. Nucleoside-triphosphatase (ATP) (EC 3.6.1.5, 3.6.3.34, 3.6.3.20, 3.6.3.53, 3.6.3.8, 3.6.3.32, 3.6.4.12, 3.6.3.48, 3.6.3.40, 3.6.3.9, 3.6.3.23, 3.6.3.22, 3.6.3.54, 3.6.3.1, 3.6.1.8, 3.6.3.29, 3.6.3.17, 3.6.3.50, 3.6.3.39, 3.6.3.19, 3.6.3.4, 3.6.3.35, 3.6.3.16, 3.6.4.4, 3.6.3.37, 3.6.4.8, 3.6.3.31, 3.6.3.6, 3.6.4.5, 3.6.3.52, 3.6.3.2, 3.6.3.14, 3.6.3.51, 3.6.3.25, 3.6.3.38, 3.6.3.33, 3.6.3.43, 3.6.4.10, 3.6.4.13, 3.6.3.3, 3.6.3.10, 3.6.3.24, 3.6.3.44, 3.6.3.15, 3.6.3.5, 3.6.1.3, 3.6.1.15, 3.6.4.2, 3.6.4.3, 3.6.3.42, 3.6.3.11, 3.6.3.28, 3.6.3.30, 3.6.4.1, 3.6.4.11, 3.6.3.47, 3.6.4.6, 3.6.3.36, 3.6.3.21, 3.6.3.12, 3.6.3.18, 3.6.3.26, 3.6.3.27, 3.6.3.7, 3.6.4.9, 3.6.4.7, 3.6.3.46, 3.6.3.41, 3.6.3.49), encoded by hscC [ECO26_0725] or rsgA [ECO26_5330].

Genes: hscC, rsgA

Subsystem: Biomass and maintenance functions